Curated chemical-gene interactions, Comparative Toxicogenomics Database
Organism: Rattus norvegicus

Effects on cell and tissue processes:
- the compound results in increased apoptotic process, in Neurons, Cells, Cultured (PMID 19741129)

Compound: 5-(4-bromobenzylidene)-alpha-isopropyl-4-oxo-2-thioxo-3-thazolidineacetic acid (MeSH C503945)
